defensin
KEGG ortholog K20668
Symbol: DEF

Pathways:
- Toll and Imd signaling pathway (map04624)

Functional classification:
- KEGG Orthology (KO) > Brite Hierarchies > Protein families: signaling and cellular processes > Transporters
- Transporters > Other transporters > Pores ion channels

Genes in model organisms:
- Drosophila melanogaster (fruit fly): Def

Cross-references:
- TC: 1.C.47.1.1

References:
- Dimarcq JL et al. Characterization and transcriptional profiles of a Drosophila gene encoding an insect defensin. A study in insect immunity. Eur J Biochem 221:201-9 (1994) PMID:8168509
